Organism: Yersinia pseudotuberculosis serotype IB (strain PB1/+)

Member: Undecaprenyl phosphate-alpha-4-amino-4-deoxy-L-arabinose arabinosyl transferase, gene arnT (YPTS_2401), UniProt B2K5L1, EC 2.4.2.43
  4-amino-4-deoxy-alpha-L-arabinopyranosyl di-trans,octa-cis-undecaprenyl phosphate + lipid IVA = lipid IIA + di-trans,octa-cis-undecaprenyl phosphate.
  Location: Cell inner membrane; Multi-pass membrane protein
  Function: Catalyzes the transfer of the L-Ara4N moiety of the glycolipid undecaprenyl phosphate-alpha-L-Ara4N to lipid A. The modified arabinose is attached to lipid A and is required for resistance to polymyxin and cationic antimicrobial peptides.
  Evidence for the pathway: by sequence model

Pathway: 4-amino-4-deoxy-beta-L-arabinose-lipid A biosynthesis (lipopolysaccharide metabolism) in Yersinia pseudotuberculosis serotype IB (strain PB1/+).
